Htatip2 (HIV-1 Tat interactive protein 2)
Mus musculus, TRRUST v2

Content: regulatory links found by sentence-based text mining and checked by hand

Repressed targets (2):
- Igf1 (insulin-like growth factor 1): PMID 17533366
- Ccn5 (cellular communication network factor 5): PMID 17533366

Targets, direction not stated (1):
- Myc (Myc proto-oncogene, bHLH transcription factor): PMID 15073177
